loxoprofen
Rattus norvegicus, Comparative Toxicogenomics Database, MeSH C040656

Loxoprofen results in increased activity of protein:
- Mpo (PMID 20586851)

Loxoprofen results in decreased expression of:
- Muc2 (PMID 20586851)

Loxoprofen results in increased expression of:
- Nos2 (PMID 20586851)

Interactions in context:
- lafutidine inhibits the reaction [loxoprofen results in decreased expression of MUC2] (PMID 20586851)
- lafutidine inhibits the reaction [loxoprofen results in increased expression of NOS2] (PMID 20586851)
